S-adenosyl-L-methionine:2-(3-carboxy-3-aminopropyl)-L-histidine methyltransferase
KEGG reaction R08469

Equation:
S-Adenosyl-L-methionine + Peptide 2-[3-carboxy-3-(dimethylammonio)propyl]-L-histidine <=> S-Adenosyl-L-homocysteine + Peptide diphthine

Compounds:
  S-Adenosyl-L-methionine (C00019, C15H22N6O5S)
  S-Adenosyl-L-homocysteine (C00021, C14H20N6O5S)
  Peptide diphthine (C01573, C14H21N5O4R2)
  Peptide 2-[3-carboxy-3-(dimethylammonio)propyl]-L-histidine (C16720, C13H19N5O4R2)

Substrate-product pairs:
  S-Adenosyl-L-methionine / S-Adenosyl-L-homocysteine (RC00003)
  Peptide diphthine / Peptide 2-[3-carboxy-3-(dimethylammonio)propyl]-L-histidine (RC01155)

Enzymes:
  diphthine synthase (EC 2.1.1.98)

Orthologs:
  diphthine synthase (dph5, K20215)

Comment:
  following after R08468

Cross-references:
  RHEA: 36430
